EC 6.3.2.4: D-Alanine-D-alanine ligase (BRENDA) (part 1 of 5)
Reaction: ATP + 2 D-alanine = ADP + phosphate + D-alanyl-D-alanine
Class: Ligases > Forming carbon-nitrogen bonds > Acid—amino-acid ligases (peptide synthases)
Synonyms: D-Ala-D-Ala ligase, D-Ala-D-Ala synthetase, D-alanine:D-alanine (D-lactate) ligase (ADP), D-Alanine:D-alanine ligase, D-alanyl-D-alanine ligase B, D-Alanyl-D-alanine synthetase, D-Alanylalanine synthetase, DD1, DDI, Ddl, DdlB, DdlB ligase, More, Synthetase, D-alanylalanine, TmDdl, VanA, VanB ligase
BRENDA pathways: peptidoglycan biosynthesis
KEGG pathways: Peptidoglycan biosynthesis
MetaCyc pathways: UDP-N-acetylmuramoyl-pentapeptide biosynthesis I (meso-diaminopimelate containing); UDP-N-acetylmuramoyl-pentapeptide biosynthesis II (lysine-containing); UDP-N-acetylmuramoyl-pentapeptide biosynthesis III (meso-diaminopimelate containing); vancomycin resistance I

Protein:
- Enterococcus faecalis, Staphylococcus aureus, Salmonella enterica subsp. enterica serovar Typhimurium, Enterococcus faecalis R / ATCC 8043, Bacillus subtilis, Bacillus subtilis 168, Pseudomonas aeruginosa, Escherichia coli, Bacteria, Enterococcus faecium, Enterococcus faecium BM4416, Mycobacterium tuberculosis, Synechocystis sp. PCC 6803, Streptococcus mutans, Thermosynechococcus vestitus, Thermus caldophilus, Azospirillum brasilense, Leuconostoc mesenteroides, Thermotoga maritima, Thermotoga maritima ATCC 43589, Mycobacterium tuberculosis H37Rv, Acinetobacter baumannii [Oppenheim 1974, Duncan 1988, Daub 1988, Vicario 1987, Buxton 1980, Lacoste 1979, Lugtenberg 1972, McDermott 1990, Knox 1989, Duncan 1990, Chakravarty 1989, Greenlee 1989, Lacoste 1991, Al-Bar 1992, Fan 1994, Meziane-Cherif 1994, Duncan 1989, Perichon 2000, Feng 2003, Healy 1998, Prevost 2000, Gholizadeh 2001, Sato 2005, Lu 2007, Sato 2007]
- further papers [Lee 2006, Batson 2010, Sova 2009, Jofre 2009, Neuhaus 2010, Nakagawa 2011, Prosser 2013, Vehar 2011, Neuhaus 2011, Halouska 2014, Skedelj 2012, Huynh 2015]
- 2 enzyme forms: ligase A and ligase B; Escherichia coli [Zawadzke 1991, Ellsworth 1996]
- 9602; Lysinibacillus sphaericus, Lysinibacillus sphaericus 9602 [Linnett 1974]
- ATCC 43589; Thermotoga maritima [Sato 2005]
- JCM 11309; Oceanobacillus iheyensis, Oceanobacillus iheyensis JCM 11309 [Sato 2005]
- K12; Escherichia coli [Sato 2005]
- V583, VanB ligase with type B vancomycin resistance; Enterococcus faecalis [Meziane-Cherif 1994]
- containing recombinant plasmid pAT214, which expressed the VanA protein; Escherichia coli, Escherichia coli JM105 [Bugg 1991]
- isoform VanA; Enterococcus faecium [Sova 2009]
- mutant enzyme that incorporats 2-hydroxy acids at terminal site instead of D-Ala; Enterococcus faecium [Ellsworth 1996]
- serovar L2; Chlamydia trachomatis [McCoy 2005]
- strain ATCC25233; Streptomyces lavendulae, Streptomyces lavendulae ATCC 25233 [Noda 2004]
- strains BL21(DE3) and JM109; Escherichia coli [Wu 2008a]
- strains SS1 and ATCC 43504, ddl gene; Helicobacter pylori [Wu 2008a]
- temperature-sensitive mutant strain ST-640, the low ligase is due to a mutation in the structural gene for D-alanine:D-alanine ligase (ADP); Escherichia coli [Lugtenberg 1973]
- type 12, L-form; Streptococcus pyogenes [Pandhi 1972]
- wild-type and mutant enzyme forms; Escherichia coli [Shi 1995]
- A0A1Q8TTZ0; Priestia megaterium WSH-002 [Asker 2014]
- A0A1Q8TTZ0, D5D9X4, ddl (D5DWS5); Priestia megaterium [Asker 2014]
- D5D9X4; Priestia megaterium DSM 319 [Asker 2014]
- ddl (A3CLS3); Streptococcus sanguinis, Streptococcus sanguinis SK36 [Azam 2014]
- ddl (C0ZB62); Brevibacillus brevis, Brevibacillus brevis 47 / JCM 6285 / NBRC 100599 [Takenaka 2015]
- ddl (D5DWS5); Priestia megaterium ATCC 12872 / QM B1551 [Asker 2014]
- ddl (P46805) (ATCC 43589; ddl (P46805): strain ATCC 43589); Thermotoga maritima [Sato 2006]
- ddl (P9WP31); Mycobacterium tuberculosis, Mycobacterium tuberculosis H37Rv, Mycobacterium tuberculosis ATCC 25618 / H37Rv [Bruning 2011, Yang 2018]
- ddl (Q5HEB7); Staphylococcus aureus [Liu 2006]
- ddl (Q5SHZ3); Thermus thermophilus HB8, Thermus thermophilus, Thermus thermophilus HB8 / ATCC 27634 / DSM 579 [Kitamura 2009, Miki 2017]
- ddl (Q8ZIE7); Yersinia pestis [Tran 2016]
- ddl (Q9ZGN0); Mycolicibacterium smegmatis [Feng 2003]
- ddlA (Q5H614) (pv. oryzae); Xanthomonas oryzae [Doan 2014]
- ddlB (P07862); Escherichia coli [Kovac 2007, Park 1996, Batson 2017]
- ddlB (P07862) (two isoforms of DDl, DDlA and DDlB); Escherichia coli [Triola 2008]
- ddlB (P07862) (wild-type and Y216 mutant); Escherichia coli [Fan 1997]
- P71454 (resistant to vancomycin); Leuconostoc mesenteroides [Park 1997]
- Q2N4T5 (strains SS1, 26,695 and J99); Helicobacter pylori [Wu 2008b]

Reaction and mechanism:
- ATP + 2 D-alanine = ADP + phosphate + D-alanyl-D-alanine (first, the ATP-dependent dimerization reactions catalyzed by DdlA proceed through the phosphorylation of the D-alanine at the carboxyl group by the gamma-phosphate of ATP to produce an acylphosphate intermediate. Then, a tetrahedral intermediate is formed by the nucleophilic attacking of the amino nitrogen of the second D-alanine on the acylphosphate intermediate. Finally, a phosphate group is released from the tetrahedral intermediate to generate the final product of D-alanyl-D-alanine); Mycobacterium tuberculosis [Yang 2018]
- ATP + 2 D-alanine = ADP + phosphate + D-alanyl-D-alanine (reaction mechanism via tetrahedral reaction intermediate, overview); Escherichia coli [Skedelj 2012]

Natural substrates and products:
- DDl is an essential enzyme in bacterial cell wall biosynthesis; Escherichia coli [Triola 2008]
- putative protein interaction partners of enzyme DdlA from Mycobacterium tuberculosis, overview; Mycobacterium tuberculosis, Mycobacterium tuberculosis ATCC 25618 / H37Rv [Yang 2018]
- ATP + 2 D-alanine -> ADP + phosphate + D-alanyl-D-alanine; Xanthomonas oryzae, Escherichia coli, Leuconostoc mesenteroides, Mycobacterium tuberculosis, Mycobacterium tuberculosis H37Rv, Yersinia pestis, Thermus thermophilus, Thermus thermophilus HB8 / ATCC 27634 / DSM 579, Acinetobacter baumannii, Mycobacterium tuberculosis ATCC 25618 / H37Rv [Doan 2014, Vehar 2011, Neuhaus 2011, Halouska 2014, Skedelj 2012, Tran 2016, Miki 2017, Huynh 2015, Yang 2018, Batson 2017]
- ATP + Ala + Ala -> ? (a possible cellular role of VanA is to synthesize a modified cell-wall component, with D-Ala-D-Met or D-Ala-Phe instead of D-Ala-D-Ala, which is subsequently not recognized by vancomycin); Escherichia coli [Bugg 1991]
- ATP + Ala + Ala -> ? (enzyme involved in peptidoglycan precursor synthesis during sporulation); Lysinibacillus sphaericus, Lysinibacillus sphaericus 9602 [Linnett 1974]
- ATP + Ala + Ala -> ? (one step in peptidoglycan synthesis: the formation of D-Ala-D-Ala, the terminal dipeptide of the UDP-N-acetylmuramylpentapeptide); Staphylococcus aureus, Pseudomonas aeruginosa [Lacoste 1979]
- ATP + Ala + Ala -> ? (second enzyme in the three enzyme D-alanine branch of peptidoglycan biosynthesis); Salmonella enterica subsp. enterica serovar Typhimurium [Duncan 1988]
- ATP + Ala + Ala -> ? (second step in the biosynthesis of bacterial peptidoglycan); Enterococcus faecalis [Greenlee 1989]
- ATP + Ala + Ala -> ? (the finding that the reactions of EC 6.3.2.4 and EC 6.3.2.10 are reversible may represent a functional regulatory mechanism which determines the level of the lysine-containing UDPMurNAc-pentapeptide depending on the intracellular ATP/ADP ratio); Staphylococcus aureus, Enterococcus faecalis [Oppenheim 1974]
- ATP + D-alanine -> ADP + phosphate + D-alanyl-D-alanine; Enterococcus faecium, Enterococcus faecium BM4416, Mycobacterium tuberculosis, Mycolicibacterium smegmatis, Escherichia coli, Streptomyces lavendulae, Streptomyces lavendulae ATCC 25233, Thermotoga maritima, Synechocystis sp. PCC 6803, Oceanobacillus iheyensis, Oceanobacillus iheyensis JCM 11309, Chlamydia trachomatis, Helicobacter pylori [Perichon 2000, Feng 2003, Healy 1998, Gholizadeh 2001, Noda 2004, Sato 2005, McCoy 2005, Triola 2008, Wu 2008a, Wu 2008b]
- ATP + D-alanine -> ADP + phosphate + D-alanyl-D-alanine (D-alanine:D-alanine ligase is an essential enzyme in bacterial cell wall biosynthesis and an important target for developing new antibiotics); Staphylococcus aureus [Liu 2006]
- ATP + D-alanine -> ADP + phosphate + D-alanyl-D-alanine (essential enzyme); Enterococcus faecalis [Prevost 2000]

Substrates and products:
- no activity with D-Ser, Gly, and D-lactate; Helicobacter pylori [Wu 2008b]
- substrate specificity expands at high temperature. At 37°C, enzyme shows reactivity only for D-alanine, D-serine, D-threonine, D-cysteine and glycine. At 60°C, substrates additionally include D-lysine, D-glutamine, D-histidine, D-arginine, D-valine, D-isoleucine, D-methionine, D-leucine, D-phenylalanine, D-proline, and D-asparagine, all below 1% of the activity with D-alanine; Thermotoga maritima [Sato 2006]
- substrate-binding mechanism of enzyme YpDDL involving conformational changes of the loops, overview. Two D-alanine-binding sites are located next to each other between the N-terminal domain and the C-terminal domain, and an ATP-binding site exists between the central and the C-terminal domains; Yersinia pestis [Tran 2016]
- the enzyme is also capable of synthesizing fluorinated dipeptides; Escherichia coli [Duncan 1990]
- ATP + 2 D-Ala -> ADP + phosphate + D-Ala-D-Ala; Escherichia coli, Enterococcus faecium, Leuconostoc mesenteroides [Batson 2010, Sova 2009, Neuhaus 2010]
- ATP + 2 D-alanine -> ADP + phosphate + D-alanyl-D-alanine (DdlA catalyzes the dimerization of two D-alanine molecules and typically couples ATP hydrolysis to provide a thermodynamic driving force and exhibits a cleavage of ATP to ADP and phosphate. D-Alanine is completely converted into D-alanyl-D-alanine, so no remaining D-alanine is detected); Mycobacterium tuberculosis, Mycobacterium tuberculosis ATCC 25618 / H37Rv [Yang 2018]
- ATP + 2 D-alanine -> ADP + phosphate + D-alanyl-D-alanine (Y216, S150, and E15 form a hydrogen-bonding triad that orients an omega-loop to close over the active site and also to orient substrate D-Ala1 (the first molecule of substrate that is activated by the enzyme protein). The bifunctional enzyme also catalyzes the formation of D-alanyl-D-lactate (D-alanine-(R)-lactate ligase)); Escherichia coli [Park 1996]
- ATP + beta-Ala -> ADP + phosphate + ? (at 60°C activity is 1.3% of the activity with D-Ala, no activity at 37°C); Thermotoga maritima [Sato 2006]
- ATP + D-Ala + 2-aminopentanoate -> ADP + phosphate + D-Ala-2-aminopentanoate; Escherichia coli [Shi 1995]
- ATP + D-Ala + 2-hydroxybutanoate -> ADP + phosphate + D-Ala-D-2-hydroxybutanoate; Enterococcus faecalis [Meziane-Cherif 1994]
- ATP + D-Ala + 2-hydroxypentanoate -> ADP + phosphate + D-Ala-D-2-hydroxypentanoate; Enterococcus faecalis [Meziane-Cherif 1994]
- ATP + D-Ala + D-2-aminopentanoate -> ADP + phosphate + D-Ala-D-2-aminopentanoate; Escherichia coli, Escherichia coli JM105 [Bugg 1991]
- ATP + D-Ala + D-Ala -> ADP + phosphate + D-Ala-D-Ala; Salmonella enterica subsp. enterica serovar Typhimurium, Enterococcus faecalis, Enterococcus faecalis R / ATCC 8043, Escherichia coli, Bacillus subtilis, Bacillus subtilis 168, Staphylococcus aureus, Pseudomonas aeruginosa, Escherichia coli JM105, Streptococcus pyogenes, Enterococcus faecium, Leuconostoc mesenteroides, Bacteria, Mycobacterium tuberculosis, Mycobacterium tuberculosis H37Rv, Thermotoga maritima, Thermotoga maritima ATCC 43589 [Duncan 1988, Daub 1988, Vicario 1987, Shi 1995, Buxton 1980, Lacoste 1979, Lugtenberg 1973, Bugg 1991, Pandhi 1972, Lugtenberg 1972, McDermott 1990, Knox 1989, Fan 1997, Duncan 1990, Chakravarty 1989, Greenlee 1989, Lacoste 1991, Ellsworth 1996, Al-Bar 1992, Fan 1994, Park 1997, Meziane-Cherif 1994, Duncan 1989, Bruning 2011, Nakagawa 2011]
- ATP + D-Ala + D-Ala -> ADP + phosphate + D-Ala-D-Ala (r); Staphylococcus aureus, Enterococcus faecalis, Escherichia coli [Oppenheim 1974, Zawadzke 1991]
- ATP + D-Ala + D-lactate -> ADP + phosphate + D-Ala-D-lactate; Leuconostoc mesenteroides, Enterococcus faecalis [Park 1997, Meziane-Cherif 1994]
- ATP + D-Ala + D-lactate -> ADP + phosphate + D-Ala-D-lactate (D-lactate is not a substrate for wild-type, but for mutants S137A/Y207F, S137F/Y207F, S137T/Y207F, S137G/Y207F, Y207F); Thermotoga maritima, Thermotoga maritima ATCC 43589 [Nakagawa 2011]
- ATP + D-Ala + D-lactate -> ADP + phosphate + D-Ala-D-lactate (enzyme uses both D-Ala and D-lactate as a substrate); Enterococcus faecium [Sova 2009]
- ATP + D-Ala + D-lactate -> ADP + phosphate + D-Ala-D-lactate (product: depsipeptide D-Ala-D-lactate is responsible for the intrinsic resistance of Leuconostoc mesenteroides to vancomycin); Leuconostoc mesenteroides [Neuhaus 2010]
- ATP + D-Ala + D-Met -> ADP + phosphate + D-Ala-D-Met; Escherichia coli, Escherichia coli JM105 [Shi 1995, Bugg 1991]
- ATP + D-Ala + D-norleucine -> ADP + phosphate + D-Ala-D-norleucine; Escherichia coli, Escherichia coli JM105 [Shi 1995, Bugg 1991]
- ATP + D-Ala + D-Phe -> ADP + phosphate + D-Ala-D-Phe; Escherichia coli, Escherichia coli JM105 [Shi 1995, Bugg 1991]
- ATP + D-Ala + NH3 -> ADP + phosphate + D-AlaNH2 (the D-AlaNH2 production of enzyme S293X mutants is optimized, the S293E variant, which is selected as the best enzyme for D-AlaNH2 production, exhibits an optimal activity at pH 9.0 and 40°C for D-AlaNH2 production. The S293E variant catalyzes the synthesis of 9.3 and 35.7 mM of D-AlaNH2 from 10 and 50 mM D-Ala and 3 M NH4Cl with conversion yields of 93% and 71.4%, respectively. The S293E variant exhibits higher reaction specificity to D-AlaNH2 production compared with the S293D variant and the other variants); Thermus thermophilus, Thermus thermophilus HB8 / ATCC 27634 / DSM 579 [Miki 2017]
- ATP + D-alanine + D-serine -> ADP + D-alanyl-D-serine + D-alanyl-D-alanine + D-seryl-D-serine; Escherichia coli, Thermotoga maritima, Synechocystis sp. PCC 6803 [Sato 2005]
- ATP + D-alanine -> ADP + phosphate + D-alanyl-D-alanine; Enterococcus faecalis, Thermotoga maritima, Staphylococcus aureus [Prevost 2000, Sato 2006, Liu 2006]
- ATP + D-alanine -> ADP + phosphate + D-alanyl-D-alanine (the enzyme shows relatively weak binding affinity and poor catalytic activity against the substrate D-Ala in vitro, active site structure, overview); Helicobacter pylori [Wu 2008b]
- ATP + D-Arg -> ADP + phosphate + D-Arg-D-Arg (at 60°C activity is 0.43% of the activity with D-Ala, no activity at 37°C); Thermotoga maritima [Sato 2006]
- ATP + D-Asn -> ADP + phosphate + D-Asn-D-Asn (at 60°C activity is 0.22% of the activity with D-Ala, no activity at 37°C); Thermotoga maritima [Sato 2006]
- ATP + D-Asp -> ADP + phosphate + D-Asp-D-Asp (at 60°C activity is 0.051% of the activity with D-Ala, no activity at 37°C); Thermotoga maritima [Sato 2006]
- ATP + D-Cys -> ADP + phosphate + D-Cys-D-Cys (at 60°C activity is 29% of the activity with D-Ala); Thermotoga maritima [Sato 2006]
- ATP + D-Gln -> ADP + phosphate + D-Gln-D-Gln (at 60°C activity is 0.56% of the activity with D-Ala, no activity at 37°C); Thermotoga maritima [Sato 2006]
- ATP + D-Glu -> ADP + phosphate + D-Glu-D-Glu (at 60°C activity is 0.012% of the activity with D-Ala, no activity at 37°C); Thermotoga maritima [Sato 2006]
- ATP + D-His -> ADP + phosphate + D-His-D-His (at 60°C activity is 0.49% of the activity with D-Ala, no activity at 37°C); Thermotoga maritima [Sato 2006]
- ATP + D-Ile -> ADP + phosphate + D-Ile-D-Ile (at 60°C activity is 0.36% of the activity with D-Ala, no activity at 37°C); Thermotoga maritima [Sato 2006]
- ATP + D-Leu -> ADP + phosphate + D-Leu-D-Leu (at 60°C activity is 0.31% of the activity with D-Ala, no activity at 37°C); Thermotoga maritima [Sato 2006]
- ATP + D-Lys -> ADP + phosphate + D-Lys-D-Lys (at 60°C activity is 0.6% of the activity with D-Ala, no activity at 37°C); Thermotoga maritima [Sato 2006]
- ATP + D-Met -> ADP + phosphate + D-Met-D-Met (at 60°C activity is 0.34% of the activity with D-Ala, no activity at 37°C); Thermotoga maritima [Sato 2006]
- ATP + D-Phe -> ADP + phosphate + D-Phe-D-Phe (at 60°C activity is 0.31% of the activity with D-Ala, no activity at 37°C); Thermotoga maritima [Sato 2006]
- ATP + D-Pro -> ADP + phosphate + D-Pro-D-Pro (at 60°C activity is 0.29% of the activity with D-Ala, no activity at 37°C); Thermotoga maritima [Sato 2006]
- ATP + D-Ser -> ADP + phosphate + D-Ser-D-Ser (at 60°C activity is 16% of the activity with D-Ala); Thermotoga maritima [Sato 2006]
- ATP + D-serine -> ADP + phosphate + D-alanyl-D-serine; Escherichia coli [Healy 1998]
- ATP + D-Thr -> ADP + phosphate + D-Thr-D-Thr (at 60°C activity is 2.2% of the activity with D-Ala); Thermotoga maritima [Sato 2006]
- ATP + D-Trp -> ADP + phosphate + D-Trp-D-Trp (at 60°C activity is 0.1% of the activity with D-Ala, no activity at 37°C); Thermotoga maritima [Sato 2006]
- ATP + D-Val -> ADP + phosphate + D-Val-D-Val (at 60°C activity is 0.43% of the activity with D-Ala, no activity at 37°C); Thermotoga maritima [Sato 2006]
- ATP + Gly -> ADP + phosphate + Gly-Gly (at 60°C activity is 3.6% of the activity with D-Ala); Thermotoga maritima [Sato 2006]
- beta-alanine + beta-alanine + ATP -> beta-alanyl-beta-alanine + ADP + phosphate (product: 1.3% of the activity with D-serine); Thermotoga maritima [Sato 2006]
- D-alanine + D-alanine + ATP -> D-alanyl-D-alanine + ADP + phosphate; Thermotoga maritima [Sato 2006]
- D-cycloserine -> ?; Streptomyces lavendulae, Streptomyces lavendulae ATCC 25233, Chlamydia trachomatis [Noda 2004, McCoy 2005]
- D-cysteine + ATP -> ADP + D-cysteinyl-D-cysteine; Escherichia coli, Thermotoga maritima, Synechocystis sp. PCC 6803 [Sato 2005]
- D-cysteine + D-cysteine + ATP -> D-cysteinyl-D-cysteine + ADP + phosphate (product: 29% of the activity with D-serine); Thermotoga maritima [Sato 2006]
- D-serine + ATP -> ADP + D-serinyl-D-serine; Escherichia coli, Thermotoga maritima, Synechocystis sp. PCC 6803 [Sato 2005]
- D-serine + D-serine + ATP -> D-seryl-D-serine + ADP + phosphate (product: 16% of the activity with D-serine); Thermotoga maritima [Sato 2006]
- D-threonine + ATP -> ADP + D-threonyl-D-threonine; Escherichia coli, Thermotoga maritima, Synechocystis sp. PCC 6803 [Sato 2005]
- D-threonine + D-threonine + ATP -> D-threonyl-D-threonine + ADP + phosphate (product: 2.2% of the activity with D-serine); Thermotoga maritima [Sato 2006]
- dipeptides + ATP -> ?; Escherichia coli, Thermotoga maritima, Synechocystis sp. PCC 6803, Oceanobacillus iheyensis, Oceanobacillus iheyensis JCM 11309 [Sato 2005]
- glycine + D-alanine + ATP -> glycyl-D-alanine + ADP + phosphate (product: 3.6% of the activity with D-serine); Thermotoga maritima [Sato 2006]
- glycine + glycine + ATP -> ADP + Gly-Gly + phosphate; Escherichia coli, Thermotoga maritima, Synechocystis sp. PCC 6803 [Sato 2005]

References:
[Oppenheim 1974] Oppenheim, B.; Patchornik, A. Formation of D-alanyl-D-alanine and D-alanine from UDPMurNAc-L-Ala-D-isoGlu-L-Lys-D-Ala-D-Ala by extracts of Staphylococcus aureus and Streptococcus faecalis (1974), FEBS Lett., 48, 172-175.
[Linnett 1974] Linnett, P.E.; Tipper, D.J. Cell wall polymers of Bacillus sphaericus: activities of enzymes involved in peptidoglycan precursor synthesis during sporulation (1974), J. Bacteriol., 120, 342-354.
[Duncan 1988] Duncan, K.; Walsh, C.T. ATP-dependent inactivation and slow binding inhibition of Salmonella typhimurium D-alanine:D-alanine ligase (ADP) by (aminoalkyl)phosphinate and aminophosphonate analogues of D-alanine (1988), Biochemistry, 27, 3709-3714.
[Daub 1988] Daub, E.; Zawadzke, L.E.; Botstein, D.; Walsh, C.T. Isolation, cloning, and sequencing of the Salmonella typhimurium ddlA gene with purification and characterization of its product, D-alanine:D-alanine ligase (ADP forming) (1988), Biochemistry, 27, 3701-3708.
[Vicario 1987] Vicario, P.P.; Green, B.G.; Katzen, H.M. A single assay for simultaneously testing effectors of alanine racemase and/or D-alanine:D-alanine ligase (1987), J. Antibiot., 15, 209-216.
[Shi 1995] Shi, Y.; Walsh, C.T. Active site mapping of Escherichia coli D-Ala-D-Ala ligase by structure-based mutagenesis (1995), Biochemistry, 34, 2768-2776.
[Buxton 1980] Buxton, R.S.; Ward, J.B. Heat-sensitive lysis mutants of Bacillus subtilis 168 blocked at three different stages of peptidoglycan synthesis (1980), J. Gen. Microbiol., 120, 283-293.
[Lacoste 1979] Lacoste, A.M.; Poulsen, M.; Cassaigne, A.; Neuzil, E. Inhibition of D-alanyl-D-alanine ligase in different bacterial species by amino phosphonic acids (1979), Curr. Microbiol., 2, 113-117.
[Lugtenberg 1973] Lugtenberg, E.J.J.; van Schijndel-van Dam, A. Temperature-sensitive mutant of Escherichia coli K-12 with an impaired D-alanine:D-alanine ligase (1973), J. Bacteriol., 113, 96-104.
[Bugg 1991] Bugg, T.D.H.; Dutka-Malen, S.; Athur, M.; Courvalin, P.; Walsh, C.T. Identification of vancomycin resistance protein VanA as a D-alanine:D-alanine ligase of altered substrate specificity (1991), Biochemistry, 30, 2017-2021.
[Pandhi 1972] Pandhi, P.N.; Panos, C. Biosynthesis of D-alanyl-D-alanine from L-alanine by extracts of a stabilized L-form fro Streptococcus pyogenes (1972), J. Gen. Microbiol., 71, 487-494.
[Lugtenberg 1972] Lugtenberg, E.J.J. Studies on Escherichia coli enzymes involved in the synthesis of uridine diphosphate-N-acetyl-muramyl-pentapeptide (1972), J. Bacteriol., 110, 26-34.
[Zawadzke 1991] Zawadzke, L.E.; Bugg, T.D.H.; Walsh, C.T. Existence of two D-alanine:D-alanine ligases in Escherichia coli: cloning and sequencing of the ddlA gene and purification and characterization of the DdlA and DdlB enzymes (1991), Biochemistry, 30, 1673-1682.
[McDermott 1990] McDermott, A.E.; Creuzet, F.; Griffin, R.G. Rotational resonance determination of the structure of an enzyme-inhibitor complex: phosphorylation of an (aminoalkyl)phosphinate inhibitor of D-alanyl-D-alanine ligase by ATP (1990), Biochemistry, 29, 5767-5775.
[Knox 1989] Knox, J.R.; Liu, H.; Walsh, C.T.; Zawadzke, L.E. D-Alanine-D-alanine ligase (ADP) from Salmonella typhimurium. Overproduction, purification, crystallization and preliminary X-ray analysis (1989), J. Mol. Biol., 205, 461-463.
[Fan 1997] Fan, C.; Park, I.S.; Walsh, C.T.; Knox, J.R. D-Alanine:D-alanine ligase: phosphonate and phosphinate intermediates with wild type and the Y216F mutant (1997), Biochemistry, 36, 2531-2538.
[Duncan 1990] Duncan, K.; van Heijenoort, J.; Walsh, C.T. Purification and characterization of the D-alanyl-D-alanine-adding enzyme from Escherichia coli (1990), Biochemistry, 29, 2379-2386.
[Chakravarty 1989] Chakravarty, P.K.; Greenlee, W.J.; Parsons, W.H.; Patchett, A.A.; Combs, P.; Roth, A.; Busch, R.D.; Mellin, T.N. (3-Amino-2-oxoalkyl)phosphonic acids and their analogues as novel inhibitors of D-alanine:D-alanine ligase (1989), J. Med. Chem., 32, 1886-1890.
[Greenlee 1989] Greenlee, W.J.; Springer, J.P.; Patchett, A.A. Synthesis of an analogue of tabtoxinine as a potential inhibitor of the D-alanine:D-alanine ligase (ADP forming) (1989), J. Med. Chem., 32, 165-170.
[Lacoste 1991] Lacoste, A.M.; Chollet-Gravey, A.M.; Quang, L.V.; Quang, Y.V.; le Goffic, F. Time-dependent inhibition of Streptococcus faecalis D-alanine:D-alanine ligase by alpha-aminophosphonamidic acids (1991), Eur. J. Med. Chem., 26, 255-260.
[Ellsworth 1996] Ellsworth, B.A.; Tom, N.J.; Bartlett, P.A. Synthesis and evaluation of inhibitors of bacterial D-alanine:D-alanine ligases (1996), Chem. Biol., 3, 37-44.
[Al-Bar 1992] Al-Bar, O.A.M.; O¦Connor, C.D.; Giles, I.G.; Akhtar, M. D-Alanine:D-alanine ligase of Escherichia coli. Expression, purification and inhibitory studies on the cloned enzyme (1992), Biochem. J., 282, 747-752.
[Fan 1994] Fan, C.; Moews, P.C.; Walsh, C.T.; Knox, J.R. Vancomycin resistance: structure of D-alanine:D-alanine ligase at 2.3 A resolution (1994), Science, 266, 439-443.
[Park 1997] Park, I.S.; Walsh, C.T. D-Alanyl-D-lactate and D-alanyl-D-alanine synthesis by D-alanyl-D-alanine ligase from vancomycin-resistant Leuconostoc mesenteroides. Effects of a phenylalanine 261 to tyrosine mutation (1997), J. Biol. Chem., 272, 9210-9214.
[Meziane-Cherif 1994] Meziane-Cherif, D.; Badet-Denisot, M.A.; Evers, S.; Courvalin, P.; Badet, B. Purification and characterization of the VanB ligase associated with type B vancomycin resistance in Enterococcus faecalis V583 (1994), FEBS Lett., 354, 140-142.
[Duncan 1989] Duncan, K.; Faraci, W.S.; Matteson, D.S.; Walsh, C.T. (1-Aminoethyl)boronic acid: a novel inhibitor for Bacillus stearothermophilus alanine racemase and Salmonella typhimurium D-alanine:D-alanine ligase (ADP-forming) (1989), Biochemistry, 28, 3541-3549.
[Perichon 2000] Perichon, B.; Casadewall, B.; Reynolds, P.; Courvalin, P. Glycopeptide-resistant Enterococcus faecium BM4416 is a VanD-type strain with an impaired D-alanine:D-alanine ligase (2000), Antimicrob. Agents Chemother., 44, 1346-1348.
[Feng 2003] Feng, Z.; Barletta, R.G. Roles of Mycobacterium smegmatis D-alanine:D-alanine ligase and D-alanine racemase in the mechanisms of action of and resistance to the peptidoglycan inhibitor D-cycloserine (2003), Antimicrob. Agents Chemother., 47, 283-291.
[Healy 1998] Healy, V.L.; Park, I.S.; Walsh, C.T. Active-site mutants of the VanC2 D-alanyl-D-serine ligase, characteristic of one vancomycin-resistant bacterial phenotype, revert towards wild-type D-alanyl-D-alanine ligases (1998), Chem. Biol., 5, 197-207.
[Prevost 2000] Prevost, M.; Van Belle, D.; Tulkens, P.M.; Courvalin, P.; Van Bambeke, F. Modeling of Enterococcus faecalis D-alanine:D-alanine ligase: structure-based study of the active site in the wild-type enzyme and in glycopeptide-dependent mutants (2000), J. Mol. Microbiol. Biotechnol., 2, 321-330.
[Gholizadeh 2001] Gholizadeh, Y.; Prevost, M.; Van Bambeke, F.; Casadewall, B.; Tulkens, P.M.; Courvalin, P. Sequencing of the ddl gene and modeling of the mutated D-alanine:D-alanine ligase in glycopeptide-dependent strains of Enterococcus faecium (2001), Protein Sci., 10, 836-844.
[Noda 2004] Noda, M.; Kawahara, Y.; Ichikawa, A.; Matoba, Y.; Matsuo, H.; Lee, D.G.; Kumagai, T.; Sugiyama, M. Self-protection mechanism in D-cycloserine-producing Streptomyces lavendulae. Gene cloning, characterization, and kinetics of its alanine racemase and D-alanyl-D-alanine ligase, which are target enzymes of D-cycloserine (2004), J. Biol. Chem., 279, 46143-46152.
[Sato 2005] Sato, M.; Kirimura, K.; Kino, K. D-Amino acid dipeptide production utilizing D-alanine-D-alanine ligases with novel substrate specificity (2005), J. Biosci. Bioeng., 99, 623-628.
[McCoy 2005] McCoy, A.J.; Maurelli, A.T. Characterization of Chlamydia MurC-Ddl, a fusion protein exhibiting D-alanyl-D-alanine ligase activity involved in peptidoglycan synthesis and D-cycloserine sensitivity (2005), Mol. Microbiol., 57, 41-52.
[Lu 2007] Lu, Y.; Sheng, Y.; Li, L.; Tang, D.; Liu, X.; Zhao, X.; Liang, Y.; Su, X. Crystallization and preliminary crystallographic analysis of D-alanine-D-alanine ligase from Streptococcus mutans (2007), Acta Crystallogr. Sect. F, 63, 807-808.
[Kovac 2007] Kovac, A.; Majce, V.; Lenarsic, R.; Bombek, S.; Bostock, J.M.; Chopra, I.; Polanc, S.; Gobec, S. Diazenedicarboxamides as inhibitors of D-alanine-D-alanine ligase (Ddl) (2007), Bioorg. Med. Chem. Lett., 17, 2047-2054.
[Sato 2006] Sato, M.; Kirimura, K.; Kino, K. Substrate specificity of thermostable D-alanine-D-alanine ligase from Thermotoga maritima ATCC 43589 (2006), Biosci. Biotechnol. Biochem., 70, 2790-2792.
[Sato 2007] Sato, M.; Masuda, Y.; Kirimura, K.; Kino, K. Thermostable ATP regeneration system using polyphosphate kinase from Thermosynechococcus elongatus BP-1 for D-amino acid dipeptide synthesis (2007), J. Biosci. Bioeng., 103, 179-184.
[Liu 2006] Liu, S.; Chang, J.S.; Herberg, J.T.; Horng, M.M.; Tomich, P.K.; Lin, A.H.; Marotti, K.R. Allosteric inhibition of Staphylococcus aureus D-alanine:D-alanine ligase revealed by crystallographic studies (2006), Proc. Natl. Acad. Sci. USA, 103, 15178-15183.
[Lee 2006] Lee, J.H.; Na, Y.; Song, H.; Kim, D.; Park, B.; Rho, S.; Im, Y.J.; Kim, M.; Kang, G.B.; Lee, D.; Eom, S.H. Crystal structure of the apo form of D-alanine: D-alanine ligase from Thermus caldophilus: A basis for the substrate-induced conformation changes (2006), Proteins Struct. Funct. Bioinform., 64, 1078-1082.
[Triola 2008] Triola, G.; Wetzel, S.; Ellinger, B.; Koch, M.; Huebel, K.; Rauh, D.; Waldmann, H. ATP competitive inhibitors of D-alanine-D-alanine ligase based on protein kinase inhibitor scaffolds (2008), Bioorg. Med. Chem., 17, 1079-1087.
[Wu 2008a] Wu, D.; Kong, Y.; Han, C.; Chen, J.; Hu, L.; Jiang, H.; Shen, X. D-Alanine:D-alanine ligase as a new target for the flavonoids quercetin and apigenin (2008), Int. J. Antimicrob. Agents, 32, 421-426.
[Wu 2008b] Wu, D.; Zhang, L.; Kong, Y.; Du, J.; Chen, S.; Chen, J.; Ding, J.; Jiang, H.; Shen, X. Enzymatic characterization and crystal structure analysis of the D-alanine-D-alanine ligase from Helicobacter pylori (2008), Proteins, 72, 1148-1160.
[Kitamura 2009] Kitamura, Y.; Ebihara, A.; Agari, Y.; Shinkai, A.; Hirotsu, K.; Kuramitsu, S. Structure of D-alanine-D-alanine ligase from Thermus thermophilus HB8: cumulative conformational change and enzyme-ligand interactions (2009), Acta Crystallogr. Sect. D, 65, 1098-1106.
[Batson 2010] Batson, S.; Rea, D.; Fueloep, V.; Roper, D.I. Crystallization and preliminary X-ray analysis of a D-alanyl-D-alanine ligase (EcDdlB) from Escherichia coli (2010), Acta Crystallogr. Sect. F, 66, 405-408.
[Sova 2009] Sova, M.; Cadez, G.; Turk, S.; Majce, V.; Polanc, S.; Batson, S.; Lloyd, A.J.; Roper, D.I.; Fishwick, C.W.; Gobec, S. Design and synthesis of new hydroxyethylamines as inhibitors of D-alanyl-D-lactate ligase (VanA) and D-alanyl-D-alanine ligase (DdlB) (2009), Bioorg. Med. Chem. Lett., 19, 1376-1379.
[Jofre 2009] Jofre, E.; Fischer, S.; Principe, A.; Castro, M.; Ferrari, W.; Lagares, A.; Mori, G. Mutation in a D-alanine-D-alanine ligase of Azospirillum brasilense Cd results in an overproduction of exopolysaccharides and a decreased tolerance to saline stress (2009), FEMS Microbiol. Lett., 290, 236-246.
[Neuhaus 2010] Neuhaus, F.C. Role of Arg301 in substrate orientation and catalysis in subsite 2 of D-alanine:D-alanine (D-lactate) ligase from Leuconostoc mesenteroides: A molecular docking study (2010), J. Mol. Graph. Model., 28, 728-734.
[Park 1996] Park, I.-S.; Lin, C.-H.; Walsh, C.T. Gain of D-alanyl-D-lactate or D-lactyl-D-alanine synthetase activities in three active-site mutants of the Escherichia coli D-alanyl-D-alanine ligase B (1996), Biochemistry, 35, 10464-10471.
[Bruning 2011] Bruning, J.B.; Murillo, A.C.; Chacon, O.; Barletta, R.G.; Sacchettini, J.C. Structure of the Mycobacterium tuberculosis D-alanine:D-alanine ligase, a target of the antituberculosis drug D-cycloserine (2011), Antimicrob. Agents Chemother., 55, 291-301.
[Nakagawa 2011] Nakagawa, T.; Satake, R.; Sato, M.; Kino, K. Structure-based modification of D-alanine-D-alanine ligase from Thermotoga maritima ATCC 43589 for depsipeptide synthesis (2011), Biosci. Biotechnol. Biochem., 75, 700-704.
[Doan 2014] Doan, T.T.; Kim, J.K.; Ngo, H.P.; Tran, H.T.; Cha, S.S.; Min Chung, K.; Huynh, K.H.; Ahn, Y.J.; Kang, L.W. Crystal structures of D-alanine-D-alanine ligase from Xanthomonas oryzae pv. oryzae alone and in complex with nucleotides (2014), Arch. Biochem. Biophys., 545C, 92-99.
[Prosser 2013] Prosser, G.A.; de Carvalho, L.P. Reinterpreting the mechanism of inhibition of Mycobacterium tuberculosis D-alanine:D-alanine ligase by D-cycloserine (2013), Biochemistry, 52, 7145-7149.
[Vehar 2011] Vehar, B.; Hrast, M.; Kovac, A.; Konc, J.; Mariner, K.; Chopra, I.; O'Neill, A.; Janezic, D.; Gobec, S. Ellipticines and 9-acridinylamines as inhibitors of D-alanine:D-alanine ligase (2011), Bioorg. Med. Chem., 19, 5137-5146.
[Neuhaus 2011] Neuhaus, F.C. Role of the omega loop in specificity determination in subsite 2 of the D-alanine:D-alanine (D-lactate) ligase from Leuconostoc mesenteroides: a molecular docking study (2011), J. Mol. Graph. Model., 30, 31-37.
[Halouska 2014] Halouska, S.; Fenton, R.; Zinniel, D.; Marshall, D.; Barletta, R.; Powers, R. Metabolomics analysis identifies D-alanine-D-alanine ligase as the primary lethal target of D-cycloserine in mycobacteria (2014), J. Proteome Res., 13, 1065-1076.
[Skedelj 2012] Skedelj, V.; Arsovska, E.; Tomasic, T.; Kroflic, A.; Hodnik, V.; Hrast, M.; Bester-Rogac, M.; Anderluh, G.; Gobec, S.; Bostock, J.; Chopra, I.; O'Neill, A.J.; Randall, C.; Zega, A. 6-Arylpyrido[2,3-d]pyrimidines as novel ATP-competitive inhibitors of bacterial D-alanine:D-alanine ligase (2012), PLoS ONE, 7, e39922.
[Tran 2016] Tran, H.T.; Hong, M.K.; Ngo, H.P.; Huynh, K.H.; Ahn, Y.J.; Wang, Z.; Kang, L.W. Structure of D-alanine-D-alanine ligase from Yersinia pestis nucleotide phosphate recognition by the serine loop (2016), Acta Crystallogr. Sect. D, 72, 12-21 .
[Takenaka 2015] Takenaka, T.; Ito, T.; Miyahara, I.; Hemmi, H.; Yoshimura, T. A new member of MocR/GabR-type PLP-binding regulator of D-alanyl-D-alanine ligase in Brevibacillus brevis (2015), FEBS J., 282, 4201-4217 .
[Asker 2014] Asker, M.; Shady, H.; Soliman, M.; Gadalla, M.; Abd el-Nasser, S. Cloning and expression of a D-alanine-D-alanine ligase gene from Bacillus megaterium in Escherichia coli (2014), Int. J. Pharm. Sci. Rev. Res., 25, 183-187 .
[Miki 2017] Miki, Y.; Okazaki, S.; Asano, Y. Engineering an ATP-dependent D-Ala D-Ala ligase for synthesizing amino acid amides from amino acids (2017), J. Ind. Microbiol. Biotechnol., 44, 667-675 .
[Huynh 2015] Huynh, K.H.; Hong, M.K.; Lee, C.; Tran, H.T.; Lee, S.H.; Ahn, Y.J.; Cha, S.S.; Kang, L.W. The crystal structure of the D-alanine-D-alanine ligase from Acinetobacter baumannii suggests a flexible conformational change in the central domain before nucleotide binding (2015), J. Microbiol., 53, 776-782 .
[Azam 2014] Azam, S.; Abbasi, S.; Akhtar, A.; Mirza, M. Comparative modeling and molecular docking studies of D-alanine D-alanine ligase a target of antibacterial drugs (2014), Med. Chem. Res., 23, 4108-4137 .
[Yang 2018] Yang, S.; Xu, Y.; Wang, Y.; Ren, F.; Li, S.; Ding, W.; Ma, Y.; Zhang, W. The biological properties and potential interacting proteins of D-alanyl-D-alanine ligase a from Mycobacterium tuberculosis (2018), Molecules, 23, 324-338 .
[Batson 2017] Batson, S.; de Chiara, C.; Majce, V.; Lloyd, A.J.; Gobec, S.; Rea, D.; Fueloep, V.; Thoroughgood, C.W.; Simmons, K.J.; Dowson, C.G.; Fishwick, C.W.G.; de Carvalho, L.P.S.; Roper, D.I. Inhibition of D-Ala D-Ala ligase through a phosphorylated form of the antibiotic D-cycloserine (2017), Nat. Commun., 8, 1939 .